pathway: Sulfur metabolism

ModelSEED model template for Gram-negative bacteria, version 7. Each reaction is followed by the functional roles that bring it into a model.

H2O + 3-phosphoadenylylsulfate => Phosphate + APS (rxn00360; conditional)
  requires: 3'(2'),5'-bisphosphate nucleotidase (EC 3.1.3.7)
ADP + Sulfate => Phosphate + APS (rxn00380; conditional)
  requires: Sulfur carrier protein clustered with sulfate adenylyltransferase AND sulfate adenylyltransferase (ADP) (EC 2.7.7.5) AND Sulfur carrier protein adenylyltransferase clustered with sulfate adenylyltransferase
H2O + Homocysteine <=> NH3 + H+ + 2-Oxobutyrate + H2S (rxn00949; conditional)
  requires: homocysteine desulfhydrase (EC 4.4.1.2)
6 H+ + Sulfite + 6 Reducedferredoxin => 3 H2O + H2S + 6 Oxidizedferredoxin (rxn14057; conditional)
  requires: Ferredoxin--sulfite reductase, bacillial type (EC 1.8.7.1) OR Ferredoxin--sulfite reductase (EC 1.8.7.1) OR Ferredoxin--sulfite reductase, actinobacterial type (EC 1.8.7.1)
H2O + Sulfite + 2 Cytochrome c3+ <=> Sulfate + 3 H+ + 2 Cytochrome c2+ (rxn00378; conditional)
H2O + O2 + MTTL => H2O2 + Formaldehyde + H+ + H2S (rxn01350; conditional)
2 Cytochrome c3+ + H2S => H+ + S + 2 Cytochrome c2+ (rxn16341; conditional)
  requires: Flavocytochrome c:sulfide dehydrogenase
H2O + O2 + S => H+ + Sulfite (rxn00565; conditional)
H2O + O2 + Sulfite => H2O2 + Sulfate + H+ (rxn00383; conditional)
  requires: probable sufite oxidase (EC 1.8.3.1) AND Probable sulfite reductase AND sulfite oxidase (EC 1.8.3.1)
H2O + Trithionate <=> Sulfate + H+ + H2S2O3 (rxn01415; conditional)
HCN + H2S2O3 <=> H+ + Sulfite + Thiocyanate (rxn01416; conditional)
  requires: Thiosulfate sulfurtransferase GlpE (EC 2.8.1.1) OR Thiosulfate sulfurtransferase, rhodanese (EC 2.8.1.1)
3 NADPH + 3 H+ + Sulfite => 3 H2O + 3 NADP + H2S (rxn00623; conditional)
  requires: Sulfite reductase [NADPH] flavoprotein alpha-component (EC 1.8.1.2) AND Sulfite reductase [NADPH] hemoprotein beta-component (EC 1.8.1.2)
H2S + C15602 + H+ <=> Polysulfide + p-Hydroquinone (rxn40041; conditional)
  requires: Sulfide:quinone oxidoreductase SSO2261 AND Sulfide:quinone oxidoreductase, Type I AND Sulfide:quinone oxidoreductase, Type VI AND Sulfide:quinone oxidoreductase, Type II AND Sulfide:quinone oxidoreductase, Type IV AND Sulfide:quinone oxidoreductase, Type III
H2 + Polysulfide <=> H2S (rxn40203; conditional)
  requires: Sulfhydrogenase subunit beta (EC 1.12.98.4) AND Sulfhydrogenase subunit delta (EC 1.12.1.5) AND Sulfhydrogenase subunit alpha (EC 1.12.1.5) AND Sulfhydrogenase subunit gamma (EC 1.12.98.4)
DMSP <=> H+ + Acrylate + Methyl sulfide (rxn01876; conditional)
  requires: Dimethylsulfoniopropionate (DSMP) lyase DddL (EC 4.4.1.3) AND dimethylpropiothetin dethiomethylase (EC 4.4.1.3)
3-phosphoadenylylsulfate + trdrd => Adenosine 3-5-bisphosphate + H+ + Sulfite + trdox (rxn05239; conditional)
  requires: Thioredoxin OR Phosphoadenylyl-sulfate reductase [thioredoxin] (EC 1.8.4.8) OR Adenylyl-sulfate reductase [thioredoxin] (EC 1.8.4.10)
AMP + H+ + Sulfite + Oxidized glutathione <=> 2 GSH + APS (rxn03983; conditional)
  requires: adenylyl-sulfate reductase (glutathione) (EC 1.8.4.9)
H2O + APS <=> AMP + Sulfate + 2 H+ (rxn00381; conditional)
  requires: adenylylsulfatase (EC 3.6.2.1)
O2 + FMNH2 + methanesulfonate => H2O + FMN + Formaldehyde + H+ + Sulfite (rxn08468; conditional)
  requires: Alkanesulfonate monooxygenase (EC 1.14.14.5) OR FMNH2-dependent alkanesulfonate monooxygenase (EC 1.14.14.5)
2 H2S2O3 + Decylubiquinone <=> Tetrathionate + Decylubiquinol (rxn04961; conditional)
4 H2O + O2 + 4 S => 4 H+ + 2 Sulfite + 2 H2S (rxn05093; conditional)
  requires: sulfur oxygenase/reductase (EC 1.13.11.55) OR sulfur oxygenase reductase
H2S2O3 + DTE <=> H+ + Sulfite + H2S + Oxidized dithioerythritol (rxn11645; conditional)
APS + FADH2 => FAD + AMP + 2 H+ + Sulfite (rxn11934; conditional)
  requires: (Adenylylsulfate reductase alpha-subunit (EC 1.8.99.2) AND Adenylylsulfate reductase beta-subunit (EC 1.8.99.2)) OR adenylyl-sulfate reductase (EC 1.8.99.2)